RutR regulon
Silicibacter TM1040, RegPrecise 3

Biological process: Pyrimidine utilization
Effector: Uracil
Regulator family: TetR
Regulator locus tag: TM1040_1499
Regulog: RutR - Rhodobacterales
Regulator type: Transcription factor
Regulation mode: repressor
Size: 18 genes in 6 operons
Method: comparative genomics reconstruction; positions are relative to the first gene's start codon

Regulated operons:
- deoC-ald. Site: TTTTGTCCTTTTGGTAAAAA at -105 (score 5.4). Genes: deoC (TM1040_0097): Deoxyribose-phosphate aldolase (EC 4.1.2.4); ald (TM1040_0096): Aldehyde dehydrogenase (EC 1.2.1.3).
- rutR. Site: ATTTGACCAACTGGTCAAAC at -156 (score 6). Genes: rutR (TM1040_1499): Transcriptional regulator RutR of pyrimidine catabolism, TetR family.
- cdd-deoA-deoB-upp. Site: ATTTGACCATCCGATCAAAA at -52 (score 5.8). Genes: cdd (TM1040_1572): Cytidine deaminase (EC 3.5.4.5); deoA (TM1040_1571): Thymidine phosphorylase (EC 2.4.2.4); deoB (TM1040_1570): Phosphopentomutase (EC 5.4.2.7); upp (TM1040_1569): Uracil phosphoribosyltransferase (EC 2.4.2.9).
- pntD-pntA-pntB-pntC. Site: TTTAGACCGGCTGGTCAAAA at -122 (score 5.2). Genes: pntD (TM1040_3094): Predicted nucleoside ABC transporter, substrate-binding protein; pntA (TM1040_3095): Predicted nucleoside ABC transporter, ATP-binding protein; pntB (TM1040_3096): Predicted nucleoside ABC transporter, permease protein 1; pntC (TM1040_3097): Predicted nucleoside ABC transporter, permease protein 2.
- pydX-pydA. Site: ATTTTACCAGTTGATAAAAA at -91 (score 6.1). Genes: pydX (TM1040_1501): Pyridine nucleotide-disulphide oxidoreductase associated with reductive pyrimidine catabolism; pydA (TM1040_1500): Dihydropyrimidine dehydrogenase [NADP+] (EC 1.3.1.2).
- pydC-pydB-pytA-pytB-pytC. Site: GTTTGACCAGTTGGTCAAAT at -153 (score 6.1). Genes: pydC (TM1040_1498): Beta-ureidopropionase (EC 3.5.1.6); pydB (TM1040_1497): phenylhydantoinase; pytA (TM1040_1496): Pyrimidine ABC transporter, ATP-binding protein; pytB (TM1040_1495): Pyrimidine ABC transporter, permease protein 1; pytC (TM1040_1494): Pyrimidine ABC transporter, permease protein 2.
